SynGO synapse annotation of Notch1
GO-CAM causal activity model. Organism: Mus musculus.
Rationale: Figure 3: "As expected, Reelin bath application increases LTP under TBS in WT hippocampal slices as compared to control medium (Figure 3F). On the other hand, in the Notch1cKO, TBS fails to induce LTP. Moreover, the Reelin-mediated potentiation is absent in the N1cKO (Figure 3F'). Thus, we hypothesized that besides the impairment in Reelin-mediated plasticity in the N1cKOs, NMDARs function (Tsien et al., 1996) may be compromised in absence of Notch1." Figure 4: "Based on the significant alteration in NMDAR composition and expression, we investigated NMDA and AMPA conductance using whole-cell voltage-clamp recordings from pyramidal CA1 neurons. The NMDAR/AMPAR ratio is decreased by 50% in N1cKO mice as compared to WT controls, whereas AMPA currents appear unaffected (Figures 4I,J). Thus, loss of Notch1 directly affects NMDAR composition and function.". Experimental description: Results, Figure 4 legends: "Bar graph shows that the mean NMDAR/AMPAR is significantly decreased in N1cKO mice" M&M: "N1cKO and wild-type (WT) littermate mice (Notch1flox/flox and CamKII::Cre (T29-1) were used in this study."
Gene products: Notch1

Annotated activities:
1. activity of Notch1 [knockout, patch-clamp recording: PMID 26635527]
   part of: obsolete regulation of postsynaptic neurotransmitter receptor activity (occurs in glutamatergic synapse (part of hippocampal formation)) [PMID 26635527]

2. activity of Notch1 [knockout, patch-clamp recording: PMID 26635527]
   part of: obsolete regulation of postsynaptic neurotransmitter receptor activity (occurs in Schaffer collateral - CA1 synapse) [PMID 26635527]